L-tyrosine biosynthesis in Staphylococcus epidermidis (strain ATCC 35984 / DSM 28319 / BCRC 17069 / CCUG 31568 / BM 3577 / RP62A)

Class: Amino-acid biosynthesis

Sub-pathway: (4-hydroxyphenyl)pyruvate from prephenate (NAD(+) route)
Step 1 of 1: Prephenate dehydrogenase, gene tyrA (SERP0936), UniProt Q5HPH6, EC 1.3.1.12
  prephenate + NAD(+) = 3-(4-hydroxyphenyl)pyruvate + CO2 + NADH [RHEA:13869]
